Protoheme biosynthesis in Aromatoleum aromaticum (strain DSM 19018 / LMG 30748 / EbN1) (Azoarcus sp. (strain EbN1))

Class: Porphyrin-containing compound metabolism

Sub-pathway: protoheme from protoporphyrin-IX
Step 1 of 1: Ferrochelatase, gene hemH (AZOSEA27180), UniProt Q5P1H1, EC 4.98.1.1
  heme b + 2 H(+) = protoporphyrin IX + Fe(2+) [RHEA:22584]
  Location: Cytoplasm
  Evidence for the pathway: by sequence model
